Reaction: NADPH + Apoptosis-inducing factor <-> AIF-NADPH complex (SABIO-RK)

Mus musculus: enzyme, Aifm1 (Q9Z0X1). Source: Redox-dependent changes in molecular properties of mitochondrial apoptosis-inducing factor (PMID 18167347).
  Apoptosis-inducing factor + NADPH => AIF-NADPH complex; cofactor FAD; pH 7.5, 25 °C; Km(NADPH) 0.0037 M, concentration(Apoptosis-inducing factor) 2e-05 M, kcat/Km(NADPH) 2.7 M^-1 s^-1, kcat 0.01 s^-1, Kd(NADPH) 4.2e-06 ± 8e-07 M
  Apoptosis-inducing factor + NADPH => AIF-NADPH complex; cofactor FAD; pH 7.5, 25 °C; Km(NADPH) 0.0025 M, kcat/Km(NADPH) 6.8 M^-1 s^-1, kcat 0.017 s^-1
  NADPH + Apoptosis-inducing factor => AIF-NADPH complex; cofactor FAD; pH 7.5, 25 °C; kcat/Km(NADPH) 3.4 M^-1 s^-1, kcat 0.012 s^-1, Km(NADPH) 0.0035 M
  Apoptosis-inducing factor + NADPH => AIF-NADPH complex; cofactor FAD; kcat 0.6 s^-1, Km(NADPH) 0.0043 M, kcat/Km(NADPH) 140 M^-1 s^-1